MNXR205453: reaction in the MetaNetX namespace

Reaction: (6Z,9Z,12Z)-octadecatrienoyl-CoA + (S)-carnitine = gamma-Linolenyl carnitine + CoA
Mass and charge balanced.
Compounds:
- (6Z,9Z,12Z)-octadecatrienoyl-CoA (MNXM1104071; chebi:57363), C39H60N7O17P3S, charge -4, SMILES CCCCC/C=C\C/C=C\C/C=C\CCCCC(=O)SCCNC(=O)CCNC(=O)[C@H](O)C(C)(C)COP(=O)([O-])OP(=O)([O-])OC[C@H]1O[C@@H](N2C=NC3=C2N=CN=C3N)[C@H](O)[C@@H]1OP(=O)([O-])[O-]
- (S)-carnitine (MNXM1105736; chebi:11060), C7H15NO3, charge 0, SMILES C[N+](C)(C)C[C@@H](O)CC(=O)[O-]
- gamma-Linolenyl carnitine (MNXM1372333; chebi:165634), C25H43NO4, charge 0, SMILES CCCCC/C=C\C/C=C\C/C=C\CCCCC(=O)O[C@@H](CCC(=O)[O-])[N+](C)(C)C
- CoA (MNXM727276; chebi:57287), C21H32N7O16P3S, charge -4, SMILES CC(C)(COP(=O)([O-])OP(=O)([O-])OC[C@H]1O[C@@H](N2C=NC3=C2N=CN=C3N)[C@H](O)[C@@H]1OP(=O)([O-])[O-])[C@@H](O)C(=O)NCCC(=O)NCCS

The same reaction in each source database:
- VMH HMR_2886: Coenzyme A + gamma-linolenyl carnitine => L-Carnitine + gamma-linolenoyl-CoA(4-)
- VMH LNLNCGCPT1: L-Carnitine + gamma-linolenoyl-CoA(4-) => Coenzyme A + gamma-linolenyl carnitine
- VMH LNLNCGCPT2: Coenzyme A + gamma-linolenyl carnitine => L-Carnitine + gamma-linolenoyl-CoA(4-)
